The Klotho Auxiliary Protein (Klotho) Family (TC 8.A.49)
========================================================

Transporter Classification Database family. Class 8: Accessory Factors Involved in Transport; subclass 8.A: Auxiliary transport proteins. 5 transport systems.

8.A.49.1.1  The Klotho (KL; α-Klotho; alpha-Klotho) protein of 1012 aas and 2 (or more) TMSs, N- and C-terminal. Activates several transporters including the creatine transporter, CreaT or SLC6A8 (TC# 2.A.22.3.11; Almilaji et al. 2014) and the TRP6 cation channel (Smith et al. 2017). Klotho also regulates diverse calcium and potassium ion channels as well as several carriers including the Na+-coupled excitatory amino acid transporters EAAT3 and EAAT4, the Na+-coupled phosphate cotransporters, NaPi-IIa and NaPi-IIb, and a Na+/K+-ATPase. All these cellular transport regulations contribute in the aging suppressor role of Klotho (Sopjani et al. 2014). α-Klotho is associated with phosphate, vitamin D, and calcium homeostasis. The calcium imbalance in α-Klotho-negative mice may induce calpain overactivation, leading to cell death and tissue destruction. α-Klotho has glycosidase activity, capable of modifying the N-glycans of channels and transporters and regulating transmembrane movement of several ions, including calcium (Akasaka-Manya et al. 2016). It regulates diacylglycerol-stimulated exocytotic insertion of pre-docked TRPC6 vesicles (Xie et al. 2020). The aging-protective gene alpha-Klotho (KL) produces two main transcripts. The full-length mRNA generates a transmembrane protein that after proteolytic ectodomain shedding can be detected in serum as processed Klotho (p-KL), and a shorter transcript which codes for a putatively secreted protein (s-KL). Both isoforms exhibit potent pleiotropic beneficial properties (Roig-Soriano et al. 2023). s-KL (but not p-KL) is a safe therapeutic strategy to exploit KL anti-aging protective effects, presenting no apparent negative effects over mineral metabolism and bone microstructure (Roig-Soriano et al. 2023).
  Example: Klotho of Homo sapiens [Animals]
  Protein: KL (Q9UEF7) - Klotho - Homo sapiens (Human) - 2 TMS - Secreted
  Structures: 5W21

8.A.49.1.2  β-Klotho of 1012 aas and 2 TMSs, N- and C-terminal. It is a β-glucuronidase which hydrolyzes 0-glycosyl bonds and binds fibroblast growth factor. Involved in several signalling pathways. Sometimes together with FGF, it regulates many channels and carriers including the Na+:bile acid co-transporter (TC# 2.A.28.1.5; Sinha et al. 2008) and the peptide transporters, PEPT1 and PEPT2 (Abousaab et al. 2016).
  Example: Beta-Klotho of Homo sapiens [Animals]
  Protein: KLB (Q86Z14) - Beta-klotho - Homo sapiens (Human) - 1 TMS - Cell membrane / Single-pass type III membrane protein
  Structures: 5VAK, 5VAN, 5VAQ, 5WI9, 6NFJ

8.A.49.1.3  Uncharacterized PspC domain-containing protein of 533 aas and possibly 3 central TMSs.
  Example: UP of Candidatus Saccharibacteria bacterium
  Protein: AKM80894 - AKM80894.1 putative beta-glucosidase - Candidatus Saccharibacteria bacterium GW2011_GWC2_44_17

8.A.49.1.4  6-Phospho-beta-glucosidase GenA of 476 aas, possibly with 1 central TMS.
  Example: GenA of Enterococcus
  Protein: WP_002358345 - WP_002358345.1 MULTISPECIES: 6-phospho-beta-glucosidase GenA - Enterococcus

8.A.49.1.5  Phospho-β-D-glucosidase of 465 aas, GmuD. Functions with PTS system GmuABC with TC# 4.A.3.2.10. This system is induced by the presence of cellobiose in the growth medium (Chen et al. 2025).
  Example: GmuD of Bacillus subtilis
  Substrates: beta-glucoside
  Protein: gmuD (O05508) - 6-phospho-beta-glucosidase GmuD - Bacillus subtilis (strain 168)